Emerging roles of store-operated Ca2+ entry through STIM and ORAI proteins in immunity, hemostasis and cancer
Emerging roles of store-operated Ca2+ entry through STIM and ORAI proteins in immunity, hemostasis and cancer. Wolfgang Bergmeier, et al. Channels (Austin). 2013 Sep 1;7(5):379-391. PMC3913761, F2

Figure 2. The role of ORAI and STIM proteins in carcinogenesis. The second messenger Ca2+ plays an important role in regulating many signaling pathways related to cancer development and progression. SOCE in tumor and endothelial cells results from the activation of cell surface receptors such as epidermal growth factor (EGF), vascular endothelial growth factor (VEGF) and secreted frizzled-related protein 2 (SFRP2). The subsequent activation of phospholipase C (PLC) leads to the production of InsP3 and release of Ca2+ from ER Ca2+ stores via the opening of InsP3 receptor channels. The reduced Ca2+ concentration in the ER, or [Ca2+]ER, is sensed by stromal interaction molecule (STIM) 1, which binds to ORAI1, the pore-forming subunit of the Ca2+ release-activated Ca2+ (CRAC) channel. Opening of CRAC channels results in Ca2+ influx and a sustained increase in intracellular Ca2+ levels, [Ca2+]i. Several cytoplasmic enzymes associated with cancer development and progression are regulated by Ca2+. ERK and AKT are phosphorylated in a Ca2+-dependent manner, whereas mRNA and protein levels of others molecules such as COX2 and cyclins are controlled by [Ca2+]i. SOCE has been linked to the regulation of cancer cell proliferation, apoptosis and metastasis as well as neovascularization of tumors. Abbreviations: SPCA2, secretory pathway Ca2+ ATPase 2; ERα, estrogen receptor-α.

Automatic matches of the figure's words to Homo sapiens gene names (unchecked): EGF, SFRP2, ORAI1, ORAI3, STIM1
